DNM2 (Homo sapiens): relations recorded in Comparative Toxicogenomics Database
Gene-to-gene relations here were derived automatically, often by joining two papers through a shared chemical. They need not mean that one gene acts on the other.

DNM2 has its expression controlled by NOG [PMID 27188386].
DNM2 has its state changed by AQP7 [PMID 11972053, 32406909]; AQP9 [PMID 11972053, 19341753, 32406909]; AS3MT [PMID 28537708, 32406909]; CTSL [PMID 23968587, 32406909]; GSTO1 [PMID 16930657, 32406909]; PNP [PMID 12928150, 19248796, 32406909]; SLCO1B1 [PMID 16479312, 32406909].
DNM2 is affected by 2,2',4,4'-Tetrabromodiphenyl ether [PMID 31675489]; 2-palmitoylglycerol [PMID 37199045]; Aflatoxin B2 alpha [PMID 30157460]; Arsenic Trioxide [PMID 28786057]; CGP 52608 [PMID 28238834]; Cuprizon [PMID 34122009]; NS-398 [PMID 11494140]; acrolein [PMID 32699268]; aflatoxin B1 [PMID 30157460]; alpha-pinene [PMID 32699268]; aristolochic acid A [PMID 33212167]; arsenite(3-) [PMID 32406909]; benzo[a]pyrene [PMID 27901495]; bisphenol A [PMID 31629898]; bisphenol F [PMID 31601247]; bortezomib [PMID 20977926]; butanal [PMID 26079696]; caffeine [PMID 35688186]; cannabidiol [PMID 34122009]; diazinon [PMID 22964155]; dorsomorphin [PMID 27188386]; doxorubicin [PMID 29803840]; ivermectin [PMID 32959892]; nilotinib [PMID 28786057]; ozone [PMID 32699268].
DNM2 is affected by perfluorooctanoic acid [PMID 26879310]; phenol red [PMID 31629898]; silicon dioxide [PMID 25895662]; sunitinib [PMID 31533062]; tert-butyl hydroperoxide [PMID 15336504]; trichostatin A [PMID 23770000]; valproic acid [PMID 26272509, 27188386, 29154799]; volatile organic compound [PMID 32699268].
DNM2 is in a complex with G3BP1; RORA.